Pathway: Glycolipid biosynthesis
Organism: Arabidopsis thaliana (Mouse-ear cress)

Class: Glycolipid biosynthesis

Member: Sulfoquinovosyl transferase SQD2, gene SQD2 (At5g01220), UniProt Q8S4F6, EC 2.4.1.-
  UDP-alpha-D-6-sulfoquinovose + a 1,2-diacyl-sn-glycerol = a 6-sulfo-alpha-D-quinovosyldiacylglycerol + UDP + H(+) [RHEA:49468] PMID:11960029
  Location: Plastid, chloroplast membrane; Single-pass membrane protein
  Evidence for the pathway: experimental (PMID:11960029)
